Pathway figure: Mechanistic illustration of mitophagy through the ubiquitin-dependent pathway
Paper: Therapeutic Promise of Mitophagy in Cancer: Advancing from Small-Molecule Regulation to Nanotechnology-Enhanced Targeting Therapy. Ping Chen, et al. Theranostics. 2026;16(8). PMC12905823, F1
Candidate Homo sapiens genes, from OCR of the figure and alias matching: PINK1, TBK1, OPTN, NBR1, ATG9A

Caption: Mechanistic illustration of mitophagy through the ubiquitin-dependent pathway. Created in https://BioRender.com
